MNXR117485: leucine carboxy methyltransferase-1

Reaction: S-adenosyl-L-homocysteine (MNXM1102167) + C-terminal L-leucine methyl ester residue (MNXM12643) = L-leucino group (MNXM12642) + S-adenosyl-L-methionine (MNXM1363767)
Not balanced or not checked.
Compounds:
- S-adenosyl-L-homocysteine (MNXM1102167; chebi:57856), C14H20N6O5S, charge 0, SMILES NC1=NC=NC2=C1N=CN2[C@@H]1O[C@H](CSCC[C@H]([NH3+])C(=O)[O-])[C@@H](O)[C@H]1O
- C-terminal L-leucine methyl ester residue (MNXM12643; chebi:90517), C7H14NO2*, charge 0, SMILES [*]N[C@@H](CC(C)C)C(=O)OC
- L-leucino group (MNXM12642; chebi:32622), C6H12NO2*, charge 0, SMILES [*]N[C@@H](CC(C)C)C(=O)O
- S-adenosyl-L-methionine (MNXM1363767; chebi:59789), C15H23N6O5S, charge 1, SMILES C[S+](CC[C@H]([NH3+])C(=O)[O-])C[C@H]1O[C@@H](N2C=NC3=C2N=CN=C3N)[C@H](O)[C@@H]1O
EC numbers: 2.1.1.233 ([phosphatase 2A protein]-leucine-carboxy methyltransferase)

The same reaction in each source database:
- MetaCyc RXN-12317: S-adenosyl-L-methionine + a [phosphatase 2A protein] C-terminal L-leucine => S-adenosyl-L-homocysteine + a [phosphatase 2A protein] C-terminal L-leucine methyl ester
- ModelSEED rxn22773 (leucine carboxy methyltransferase-1; LCMT1; RXN-12317.c; S-adenosyl-L-methionine:[phosphatase 2A protein]-leucine O-methyltransferase; [phosphatase 2A protein]-leucine-carboxy methyltransferase): S-Adenosyl-L-methionine + Phosphatase-2A-leucine = S-Adenosyl-homocysteine + H+ + Phosphatase-2A-leucine-methyl-ester
